Snora62 (MGI:MGI:2148179)
Organism: Mus musculus
Type: Gene Ontology causal activity model

Annotated activities:
- Snora62 has no recorded biological process [GO_REF:0000015]
Other statements:
- Snora62 (part of sno(s)RNA-containing ribonucleoprotein complex) [PMID 11387227]